Possible Homo sapiens genes, matched automatically to the figure's text: TIMP1, MMP1, NRP2, ANXA2, S100A4, S100A10, TGM2, GATA6, PIAS1, MAZ

Caption: Relevant crosstalk of altered signaling pathways involved in cell death for PTC and ATC. Molecules enriched in PTC are depicted in turquoise meanwhile those enriched in ATC are depicted in yellow. Notice that both pathways start in both intra and extracellular space and also both culminate with the inhibition of caspases.
Paper: Genome-wide expression analysis suggests a crucial role of dysregulation of matrix metalloproteinases pathway in undifferentiated thyroid carcinoma. Jesús Espinal-Enríquez, et al. BMC Genomics. 2015;16(1):207. PMC4377021, Figure 10
Pathway figure: Relevant crosstalk of altered signaling pathways involved in cell death for PTC and ATC
